Pathway figure: RhoG’s Role in T Cell Activation and Function
Paper: RhoG’s Role in T Cell Activation and Function. Ana Masara Ahmad Mokhtar, et al. Front Immunol. 2022;13:845064. PMC8913496, F1
Text mining of the figure suggests these Homo sapiens genes: APC, STIM2, RHOG, STIM1, ORAI1, ORAI2, JAK1, IL7R, JAK3

Caption: Potential role of RhoG in the regulation of NFAT transcription activity in anergic T cell in canonical and alternative pathways. (A) In the classical pathway, antigen receptor stimulation causes the synthesis of inositol-1,4,5-triphosphate (IP3), which opens IP3 receptor channels in the ER. The drop in ER Ca2+ concentration activates STIM1 and STIM2, which are needed to bind to and open CRAC channels generated by ORAI1 and ORAI2 proteins in the plasma membrane. CaM and the serine/threonine phosphatase calcineurin are then activated by Ca2+ inflow via CRAC channels. Calcineurin dephosphorylates numerous serine/threonine residues in the regulatory domain of NFAT, causing a conformational shift, nuclear localization signal exposure, and NFAT nuclear import. Increased nuclear localization of NFAT may thereby potentiate the NFAT-induced-anergy-associated gene. (B) Meanwhile, in an alternate pathway, Jak3 phosphorylates a single tyrosine residue within the regulatory domain of NFAT, downstream of the IL-7 receptor, causing nuclear translocation and activation of NFAT in thymocytes independent of Ca2+ signals and calcineurin. Jak3 may activate RhoG via Vav, causing NFAT to be localized in the nucleus. ER, endoplasmic reticulum; NFAT, nuclear factor of activated T cells; STIM, stromal interaction molecule; CRAC, Ca2+ release-activated Ca 2+; CaM, calmodulin; Jak3, Janus kinase 3; IL-7, interleukin-7. Created with BioRender.com.
